Organism: Escherichia coli K-12 MG1655
EC: 7.3.2.5
Location: Cell inner membrane; Peripheral membrane protein
General function: Involved in nucleotide binding
Specific function: Part of the ABC transporter complex ModABC involved in molybdenum import. Responsible for energy coupling to the transport system

## Reactions
ADP + Phosphate + 4 Hydrogen ion + Heme + Nickel(2+) + Iron chelate + Taurine + Molybdate + Magnesium + Fe3+ + Potassium + Polyamine + vitamin B12 + Sulfate + glycerol-3-phosphate + Phosphonate + D-Maltose <=> Adenosine triphosphate + 3 Hydrogen ion + Water (R00086; PMID 21988831)

## Metabolites
Adenosine triphosphate; ADP; Hydrogen ion; Inorganic phosphate; Molybdate; Phosphate; Sulfate; Water

## Gene Ontology
Component: ATP-binding cassette (ABC) transporter complex; cell part; cell wall; external encapsulating structure; Gram-negative-bacterium-type cell wall; macromolecular complex; membrane; peptidoglycan-based cell wall; protein complex
Function: adenyl nucleotide binding; adenyl ribonucleotide binding; anion transmembrane transporter activity; ATP binding; ATPase activity; binding; catalytic activity; cation binding; cation transmembrane transporter activity; hydrolase activity; hydrolase activity, acting on acid anhydrides; hydrolase activity, acting on acid anhydrides, catalyzing transmembrane movement of substances; hydrolase activity, acting on acid anhydrides, in phosphorus-containing anhydrides; inorganic anion transmembrane transporter activity; ion binding; ion transmembrane transporter activity; metal ion binding; metal ion transmembrane transporter activity; molybdate ion transmembrane transporter activity; molybdate transmembrane-transporting ATPase activity; molybdenum ion binding; molybdenum ion transmembrane transporter activity; nucleoside binding; nucleoside-triphosphatase activity; nucleotide binding; purine nucleoside binding; pyrophosphatase activity; substrate-specific transmembrane transporter activity; transition metal ion binding; transmembrane transporter activity; transporter activity
Process: anion transport; cation transport; establishment of localization; inorganic anion transport; ion transport; metal ion transport; molybdate ion transport; transport

## References
PMID 9278503, PMID 16738553, PMID 3553151, PMID 7665460, PMID 8905232, PMID 8564363

Protein: Molybdenum import ATP-binding protein ModC (modC, b0765, UniProt P09833)